Organism: Homo sapiens

Regulation collected from pathway and interaction resources:
Binding partners, no direction known: STMN3 [HPRD, SPIKE; PMID 16169070]; TEFM [HPRD, SPIKE; PMID 16169070, 17145710]

Intercellular roles and location: intracellular, transmembrane

Target: SPCS2
Identifier: Q15005
Protein name: Signal peptidase complex subunit 2